Type: synthetic organic

Targets:
1. M1 receptor [CHRM1] (allosteric modulator, negative; pKd 5.8; human; PMID 12435818)
2. M2 receptor [CHRM2] (allosteric modulator, negative; pKd 5.9; human; PMID 12435818)
3. M3 receptor [CHRM3] (allosteric modulator, negative; pKd 5.5; human; PMID 12435818)
4. M4 receptor [CHRM4] (allosteric modulator, negative; pKd 6.2; human; PMID 12435818)

Ligand: WIN 51,708